MNXR181750: aldehyde dehydrogenase [NAD(P)+]

Reaction: NADH + perillate = (S)-(-)-citronellal + NAD(+) + H2O
Not balanced or not checked.
EC numbers: 1.2.1.5 (aldehyde dehydrogenase [NAD(P)(+)])

The same reaction in each source database:
- ModelSEED rxn36433 (aldehyde dehydrogenase [NAD(P)+]; ALDEHYDE-DEHYDROGENASE-NADORNOP+-RXN.c.metaexp.CPD-12443_CPD-7986_NAD_NADH; ALDH; aldehyde:NAD(P)+ oxidoreductase): H2O + NAD + (S)-(-)-Citronellal = NADH + 6 H+ + Perillic acid
